MNXR111856: R08304

Reaction: H(+) (MNXM1) + felbamate (MNXM5154) + O2 (MNXM735438) + NADPH (MNXM738702) = NADP(+) (MNXM5) + 2-Hydroxyfelbamate (MNXM9840) + H2O (WATER)
Mass and charge balanced.
Compounds:
- H(+) (MNXM1; mnx:PROTON), H, charge 1, SMILES [H+]
- felbamate (MNXM5154; chebi:4995), C11H14N2O4, charge 0, SMILES NC(=O)OCC(COC(N)=O)C1=CC=CC=C1
- O2 (MNXM735438; chebi:15379), O2, charge 0, SMILES O=O
- NADPH (MNXM738702; chebi:57783), C21H26N7O17P3, charge -4, SMILES NC(=O)C1=CN([C@@H]2O[C@H](COP(=O)([O-])OP(=O)([O-])OC[C@H]3O[C@@H](N4C=NC5=C4N=CN=C5N)[C@H](OP(=O)([O-])[O-])[C@@H]3O)[C@@H](O)[C@H]2O)C=CC1
- NADP(+) (MNXM5; chebi:58349), C21H25N7O17P3, charge -3, SMILES NC(=O)C1=CC=C[N+]([C@@H]2O[C@H](COP(=O)([O-])OP(=O)([O-])OC[C@H]3O[C@@H](N4C=NC5=C4N=CN=C5N)[C@H](OP(=O)([O-])[O-])[C@@H]3O)[C@@H](O)[C@H]2O)=C1
- 2-Hydroxyfelbamate (MNXM9840; chebi:80583), C11H14N2O5, charge 0, SMILES NC(=O)OCC(O)(COC(N)=O)C1=CC=CC=C1
- H2O (WATER; mnx:WATER), H2O, charge 0, SMILES [H]O[H]
EC numbers: 1.14.14.-; 1.14.14.1 (unspecific monooxygenase)

The same reaction in each source database:
- KEGG R08304: Felbamate + NADPH + H+ + Oxygen <=> 2-Hydroxyfelbamate + NADP+ + H2O
- ModelSEED rxn11832 (R08304): NADPH + O2 + H+ + Felbamate = H2O + NADP + 2-Hydroxyfelbamate
